# Ric8a (RIC8 guanine nucleotide exchange factor A)

Organism: Mus musculus
Source: PhosphoSitePlus regulatory sites

Modified sites with a known effect (1):
- S501 phosphorylation: VIQPMGMsPRGHLTS | domain Ric8 | function: intracellular localization | process: cytoskeletal reorganization | note: dorsal ruffle turnover, phosphorylated S501 localization in the cytoplasm | PMID 24092753

Protein type: GEF; GEF, misc.
UniProt: Q3TIR3
